Tmprss13: innate immunity interactions
Curated in InnateDB. Organism: Mus musculus.

Tmprss13 interacts with Tal1 (physical association; Tmprss13 dna). chromatin immunoprecipitation assay, hematopoietic progenitor cell, hematopoietic cell line, PMID 19346495